FLT3 signalling
Organism: Mus musculus
Source: CellChatDB v2

Ligand -> receptor pairs (+ joins subunits):
1. Flt3l -> Flt3 (secreted signaling; PMID 25992210)

Ligand-side genes: Flt3l
Receptor genes: Flt3 (Receptor-type tyrosine-protein kinase FLT3)